Data on one enzyme class from the literature (BRENDA) (part 1 of 3)
Reaction: ATP + UDP-N-acetyl-alpha-D-muramate + L-alanine = ADP + phosphate + UDP-N-acetyl-alpha-D-muramoyl-L-alanine

Linnett, P.E.; Tipper, D.J. Cell wall polymers of Bacillus sphaericus: activities of enzymes involved in peptidoglycan precursor synthesis during sporulation (1974), J. Bacteriol., 120, 342-354.
Organisms: Lysinibacillus sphaericus, Lysinibacillus sphaericus 9602
Substrates and products: ATP + UDP-N-acetylmuramate + L-Ala -> ADP + phosphate + UDP-N-acetylmuramoyl-L-Ala [Lysinibacillus sphaericus, Lysinibacillus sphaericus 9602]
Source tissue: sporulating cell (50% decay of activity after the end of exponential cell division) [Lysinibacillus sphaericus]

Good, C.M.; Tipper, D.J. Conditional mutants of Staphylococcus aureus defective in cell wall precursor synthesis (1972), J. Bacteriol., 111, 231-241.
Organisms: Staphylococcus aureus
Substrates and products: ATP + UDP-N-acetylmuramate + L-Ala -> ADP + phosphate + UDP-N-acetylmuramoyl-L-Ala
Variants: TOF-123 (mutant enzyme TOF-95 is almost indistinguishable from wild type, mutant enzymes TOF-9 and TOF-123 have alanine-adding activity about 60% of the wild type at both 30 C and 43 C); TOF-9 (mutant enzyme TOF-95 is almost indistinguishable from wild type, mutant enzymes TOF-9 and TOF-123 have alanine-adding activity about 60% of the wild type at both 30 C and 43 C); TOF-95 (mutant enzyme TOF-95 is almost indistinguishable from wild type, mutant enzymes TOF-9 and TOF-123 have alanine-adding activity about 60% of the wild type at both 30 C and 43 C)

Ito, E.; Strominger, J.L. Enzymatic synthesis of the peptide in bacterial uridine nucleotides. I. Enzymatic addition of L-alanine, D-glutamic acid, and L-lysine (1962), J. Biol. Chem., 237, 2689-2695.
Organisms: Staphylococcus aureus, Staphylococcus aureus Copenhagen
Substrates and products: ATP + UDP-N-acetylmuramate + L-Ala -> ADP + phosphate + UDP-N-acetylmuramoyl-L-Ala [Staphylococcus aureus, Staphylococcus aureus Copenhagen]
Metals and ions: Mg2+ (optimal concentration: 30 mM) [Staphylococcus aureus]; Mn2+ (optimal concentration: 3 mM) [Staphylococcus aureus]
pH optimum: 7.5-8.5 [Staphylococcus aureus]

Mengin-Lecreulx, D.; Flouret, B.; Van Heijenoort, J. Cytoplasmic steps of peptidoglycan synthesis in Escherichia coli (1982), J. Bacteriol., 151, 1109-1117.
Organisms: Escherichia coli
Natural substrates and products: ATP + UDP-N-acetylmuramate + L-Ala -> ? (enzyme activity is not in excess in the cell under normal growth conditions, but the amount is adjusted to the requirements of peptidoglycan synthesis)
Substrates and products: ATP + UDP-N-acetylmuramate + L-Ala -> ADP + phosphate + UDP-N-acetylmuramoyl-L-Ala
KM: 0.2 mM for L-Ala; 0.3 mM for UDP-N-acetylmuramate

Ishiguro, E.E. Inhibition of uridine 5¦-diphosphate-N-acetylmuramyl-L-alanine synthetase by beta-chloro-L-alanine in Escherichia coli (1982), Can. J. Microbiol., 28, 654-659.
Organisms: Escherichia coli
Substrates and products: ATP + UDP-N-acetylmuramate + L-Ala -> ADP + phosphate + UDP-N-acetylmuramoyl-L-Ala
Inhibitors (-): 3-chloro-L-Ala; 3-Cyano-L-Ala

Atherton, F.R.; Hall, M.J.; Hassall, C.H.; Lambert, R.W.; Lloyd, W.J.; Ringrose, P.S. Phosphonopeptides as antibacterial agents: mechanism of action of alaphosphin (1979), Antimicrob. Agents Chemother., 15, 696-705.
Organisms: Staphylococcus aureus
Substrates and products: ATP + UDP-N-acetylmuramate + L-Ala -> ADP + phosphate + UDP-N-acetylmuramoyl-L-Ala
Inhibitors (-): L-Ala-L-1-aminoethylphosphinic acid (i.e. alaphosphin)

Mizuno, Y.; Yaegashi, M.; Ito, E. Purification and properties of uridine diphosphate N-acetylmuramate:L-alanine ligase (1973), J. Biochem., 74, 525-538.
Organisms: Staphylococcus aureus
Substrates and products: ATP + UDP-N-acetylmuramate + DL-Ser -> ADP + phosphate + UDP-N-acetylmuramoyl-DL-Ser; ATP + UDP-N-acetylmuramate + Gly -> ADP + phosphate + UDP-N-acetylmuramoyl-Gly; ATP + UDP-N-acetylmuramate + L-Ala -> ADP + phosphate + UDP-N-acetylmuramoyl-L-Ala (not active with D-Ala); UTP + UDP-N-acetylmuramate + L-Ala -> UDP + phosphate + UDP-N-acetylmuramoyl-L-Ala (about 11% of the activity relative to ATP)
Metals and ions: K+ (monovalent cation required, NH4+ or K+); Mg2+ (divalent cation required, Mg2+ or Mn2+); Mn2+ (divalent cation required); Mn2+ (Mg2+ or Mn2+, maximal activity at concentrations of Mn2+ equimolar to those of ATP); NH4+ (monovalent cation required, NH4+ or K+)
Activators (+): 2-mercaptoethanol (stimulates); 2-mercaptoethanol (maximal concentration 2.5 mM)
Inhibitors (-): Ba2+ (inhibits activation by Mn2+); Ca2+ (inhibits activation by Mn2+); Cd2+ (inhibits activation by Mn2+); Co2+ (inhibits activation by Mn2+); Fe2+ (inhibits activation by Mn2+); Hg2+ (inhibits activation by Mn2+); Mg2+ (inhibits activation by Mn2+); Ni2+ (inhibits activation by Mn2+); Zn2+ (inhibits activation by Mn2+)
KM: 0.051 mM for UDP-N-acetylmuramate; 0.15 mM for L-Ala; 29 mM for Gly
Specific activity: 0.14 µmol/min/mg
Molecular weight: 40000 Da (gel filtration in absence and in presence of 2.5 mM 2-mercaptoethanol)
pH optimum: 7.8-8.5
pH range: 7.5-9 (pH 7.5: about 60% of maximal activity, pH 9.0: about 70% of maximal activity)
pH stability: 7.2 (5 mM potassium phosphate, 50°C, 20 min, 10-20% loss of activity. 60-90% loss of activity in 250 mM potassium phosphate buffer)
Thermal stability: 50 °C (5 mM potassium phosphate, pH 7.2, 20 min, 10-20% loss of activity. 60-90% loss of activity in 250 mM potassium phosphate buffer)
Stability: decrease in stability at high salt concentrations is prevented by addition of 10% glycerol and 2.5 mM 2-mercaptoethanol; relatively stable at low ionic strength, unstable at high concentrations of salt
Storage: -18°C, 5 mM potassium phosphate, 10-20% loss of activity after 3 months; 4°C, 5 mM potassium phosphate, overnight, 10-20% loss of activity. At 4°C, 250 mM potassium phosphate, 12 h, 30% loss of activity

Hishinuma, F.; Izaki, K.; Takahashi, H. Inhibition of L-alanine adding enzyme by glycine (1971), Agric. Biol. Chem., 35, 2050-2058.
Organisms: Bacillus cereus, Bacillus subtilis
Substrates and products: ATP + UDP-N-acetylmuramate + Gly -> ADP + phosphate + UDP-N-acetylmuramoyl-Gly [Bacillus subtilis]; ATP + UDP-N-acetylmuramate + L-Ala -> ADP + phosphate + UDP-N-acetylmuramoyl-L-Ala [Bacillus subtilis, Bacillus cereus]
Metals and ions: Co2+ (slight stimulation) [Bacillus subtilis]; Mg2+ (optimal concentration: 10 mM) [Bacillus subtilis]; Mg2+ (divalent cation required, Mg2+ or Mn2+) [Bacillus subtilis]; Mn2+ (divalent cation required) [Bacillus subtilis]; Mn2+ (optimal concentration: 2-5 mM) [Bacillus subtilis]
Activators (+): 2-mercaptoethanol (stimulates) [Bacillus subtilis]; Cys (stimulates) [Bacillus subtilis]; dithiothreitol (stimulates) [Bacillus subtilis]; glutathione (stimulates) [Bacillus subtilis]
Inhibitors (-): Ca2+ [Bacillus subtilis]; Cu2+ [Bacillus subtilis]; Gly [Bacillus cereus, Bacillus subtilis]; L-Ser (inhibits reaction with Gly + N-acetylmuramate + ATP) [Bacillus subtilis]; NEM [Bacillus subtilis]; Ni2+ [Bacillus subtilis]; PCMB [Bacillus subtilis]; Zn2+ [Bacillus subtilis]
KM: 0.18 mM for L-Ala [Bacillus subtilis]
Specific activity: 0.413 µmol/min/mg [Bacillus subtilis]
pH optimum: 9.5 [Bacillus subtilis]
Purification: partial [Bacillus subtilis, Bacillus cereus]

Falk, P.J.; Ervin, K.M.; Volk, K.S.; Ho, H.T. Biochemical evidence of the formation of a covalent acyl-phosphate linkage between UDP-N-acetylmuramate and ATP in the Escherichia coli UDP-N-acetylmuramate:L-alanine ligase-catalyzed reaction (1996), Biochemistry, 35, 1417-1422.
Organisms: Escherichia coli
Reaction and mechanism: ATP + UDP-N-acetyl-alpha-D-muramate + L-alanine = ADP + phosphate + UDP-N-acetyl-alpha-D-muramoyl-L-alanine (ligase-catalyzed peptide formation proceeds through an activated acyl-phosphate linkage during the reaction process. ATP assists in this process of the peptide bond formation by donating its gamma-phosphoryl group to activate the carboxyl group of UDP-N-acetylmuramate)
Substrates and products: ATP + UDP-N-acetylmuramate + L-Ala -> ADP + phosphate + UDP-N-acetylmuramoyl-L-Ala
KM: 0.024 mM for L-Ala; 0.039 mM for UDP-N-acetylmuramate; 0.14 mM for ATP
Specific activity: 2.1 µmol/min/mg

Jin, H.; Emanuele, J.J.; Fairman, R.; Robertson, J.G.; Hail, M.E.; Ho, H.T.; Falk, P.J.; Villafranca, J.J. Structural studies of Escherichia coli UDP-N-acetylmuramate:L-alanine ligase (1996), Biochemistry, 35, 1423-1431.
Organisms: Escherichia coli
Natural substrates and products: ATP + UDP-N-acetylmuramate + L-Ala -> ? (adds the first amino acid to the sugar moiety of the peptidoglycan precursor, catalyzing one essential step in cell wall biosynthesis)
Substrates and products: ATP + UDP-N-acetylmuramate + L-Ala -> ADP + phosphate + UDP-N-acetylmuramoyl-L-Ala
Subunits: dimer (2 * 54486, calculation from nucleotide sequence, electrospray mass spectrometry, enzyme exists in equilibrium between monomeric and dimeric form, sedimentation equilibrium analysis at multiple speeds and multiple concentrations); monomer (1 * 54486, calculation from nucleotide sequence, electrospray ionization mass spectrometry, enzyme exists in equilibrium between monomeric and dimeric form, sedimentation equilibrium analysis at multiple speeds and multiple concentrations)
Molecular weight: 54486 Da (1 * 54486, calculation from nucleotide sequence, electrospray ionization mass spectrometry, enzyme exists in equilibrium between monomeric and dimeric form, sedimentation equilibrium analysis at multiple speeds and multiple concentrations); 54486 Da (2 * 54486, calculation from nucleotide sequence, electrospray mass spectrometry, enzyme exists in equilibrium between monomeric and dimeric form, sedimentation equilibrium analysis at multiple speeds and multiple concentrations)

Liger, D.; Blanot, D.; van Heijenoort, J. Effect of various alanine analogues on the L-alanine-adding enzyme from Escherichia coli (1991), FEMS Microbiol. Lett., 80, 111-116.
Organisms: Escherichia coli, Escherichia coli K12HfrH
Substrates and products: ATP + UDP-N-acetylmuramate + L-Ala -> ADP + phosphate + UDP-N-acetylmuramoyl-L-Ala [Escherichia coli, Escherichia coli K12HfrH]
Inhibitors (-): 3,3,3-Trifluoro-DL-Ala [Escherichia coli]; 3,3-Difluoro-L-Ala [Escherichia coli]; 3-chloro-L-Ala [Escherichia coli]; 3-Cyano-L-Ala [Escherichia coli]; 3-Fluoro-L-Ala [Escherichia coli]; Gly [Escherichia coli]; L-2-aminobutyrate [Escherichia coli]; L-Cys (weak) [Escherichia coli]; L-lactate [Escherichia coli]; L-propargylglycine [Escherichia coli]; L-Ser [Escherichia coli]; L-Vinylglycine [Escherichia coli]; N-Methyl-L-Ala (weak) [Escherichia coli]

Liger, D.; Masson, A.; Blanot, D.; van Heijenoort, J.; Parquet, C. Study of the overproduced uridine-diphosphate-N-acetylmuramate:L-alanine ligase from Escherichia coli (1996), Microb. Drug Resist., 2, 25-27.
Organisms: Escherichia coli
Natural substrates and products: ATP + UDP-N-acetylmuramate + L-Ala -> ? (adds the first amino acid to the sugar moiety of the peptidoglycan precursor, catalyzing one essential step in cell wall biosynthesis); ATP + UDP-N-acetylmuramate + L-Ala -> ? (formation of a acylphosphate intermediate)
Substrates and products: ATP + UDP-N-acetylmuramate + DL-Ser -> ADP + phosphate + UDP-N-acetylmuramoyl-DL-Ser; ATP + UDP-N-acetylmuramate + Gly -> ADP + phosphate + UDP-N-acetylmuramoyl-Gly; ATP + UDP-N-acetylmuramate + L-Ala -> ADP + phosphate + UDP-N-acetylmuramoyl-L-Ala (r); ATP + UDP-N-acetylmuramate + L-serine -> ADP + phosphate + UDP-N-acetylmuramoyl-L-serine
Inhibitors (-): 3-chloro-L-Ala; 3-Cyano-L-Ala; 3-Fluoro-L-Ala; NEM (partial protection by ATP); p-hydroxymercuribenzoate (partial protection by ATP)
KM: 0.02 mM for L-Ala; 0.1 mM for UDP-N-acetylmuramate; 0.45 mM for ATP; 0.85 mM for Ser; 2.5 mM for Gly
Molecular weight: 53630 Da (mass spectrometry)
Stability: stability is strictly dependent on the presence of 2-mercaptoethanol

Liger, S.; Masson, A.; Blanot, D.; van Heijenoort, J.; Parquet, C. Over-production, purification and properties of the uridine-diphosphate-N-acetylmuramate:L-alanine ligase from Escherichia coli (1995), Eur. J. Biochem., 230, 80-87.
Organisms: Escherichia coli
Substrates and products: ATP + dihydro-UDP-N-acetylmuramate + L-Ala -> ADP + phosphate + dihydro-UDP-N-acetylmuramoyl-L-Ala; ATP + UDP-N-acetyl-beta-D-muramate + L-alanine -> ADP + phosphate + UDP-N-acetyl-beta-D-muramoyl-L-alanine; ATP + UDP-N-acetylglucosaminyl-enoylpyruvate + L-Ala -> ADP + phosphate + UDP-N-acetylglucosaminyl-enoylpyruvoyl-L-Ala; ATP + UDP-N-acetylglucosyl-enolpyruvate + L-alanine -> ADP + phosphate + UDP-N-acetylglucosyl-enolpyruvoyl-L-alanine; ATP + UDP-N-acetylmuramate + DL-Ser -> ADP + phosphate + UDP-N-acetylmuramoyl-DL-Ser; ATP + UDP-N-acetylmuramate + Gly -> ADP + phosphate + UDP-N-acetylmuramoyl-Gly; ATP + UDP-N-acetylmuramate + L-Ala -> ADP + phosphate + UDP-N-acetylmuramoyl-L-Ala (r); ATP + UDP-N-acetylmuramate + L-Ala -> ADP + phosphate + UDP-N-acetylmuramoyl-L-Ala (alpha- and beta-anomer of UDP-N-acetylmuramate); enzyme catalyzes an exchange reaction leading to the formation of 4% of the UDP-N-acetylmuramoyl-L-[14C]Ala with UDP-N-acetylmuramoyl-L-Ala, L-[14C]Ala, ADP and phosphate
Metals and ions: Mg2+ (optimal concentration: 10-20 mM)
Inhibitors (-): 3,3,3-Trifluoro-DL-Ala; 3,3-Difluoro-L-Ala; 3-chloro-L-Ala; 3-Cyano-L-Ala; 3-Fluoro-L-Ala; L-2-aminobutyrate; L-Allylglycine (weak); L-Cys (weak); L-propargylglycine; L-Vinylglycine; potassium phosphate (no effect up to 20 mM, significant decrease of activity at higher concentrations)
KM: 0.02 mM for L-Ala; 0.1 mM for UDP-N-acetylmuramate (alpha anomer of UDP-N-acetylmuramate); 0.43 mM for UDP-N-acetylglucosyl-enolpyruvate; 0.45 mM for ATP; 1 mM for dihydro-UDP-N-acetylmuramate; 2 mM for UDP-N-acetyl-beta-D-muramate
Specific activity: 2.94 µmol/min/mg
Subunits: x * 50000, SDS-PAGE
Molecular weight: 50000 Da (x * 50000, SDS-PAGE)
pH optimum: 8.6
Temperature optimum: 45 °C
Stability: presence of 2-mercaptoethanol and glycerol is essential for stability
Storage: -20°C, 20 mM potassium phosphate, pH 7.2, 1 mM EDTA, 2.5 mM 2-mercaptoethanol, 15% glycerol

Gubler, M.; Appold, Y.; Keck, W. Overexpression, purification and characterization of UDP-N-acetylmuramyl:L-alanine ligase from Escherichia coli (1996), J. Bacteriol., 178, 906-910.
Organisms: Escherichia coli
Substrates and products: ATP + UDP-N-acetylmuramate + beta-chloro-L-Ala -> ADP + phosphate + UDP-N-acetylmuramoyl-beta-chloro-L-Ala; ATP + UDP-N-acetylmuramate + DL-Ser -> ADP + phosphate + UDP-N-acetylmuramoyl-DL-Ser; ATP + UDP-N-acetylmuramate + Gly -> ADP + phosphate + UDP-N-acetylmuramoyl-Gly; ATP + UDP-N-acetylmuramate + L-Ala -> ADP + phosphate + UDP-N-acetylmuramoyl-L-Ala; ATP + UDP-N-acetylmuramate + L-serine -> ADP + phosphate + UDP-N-acetylmuramoyl-L-serine
Metals and ions: (NH4)2SO4 (stimulation by 5-25 mM); Mg2+ (divalent cation required, Mg2+ or Mn2+); Mg2+ (optimal concentration: 20 mM); Mn2+ (divalent cation required); Mn2+ (optimal concentration: 5 mM, reaching 50% of the activity measured in the presence of 20 mM MgCl2)
Inhibitors (-): 3-chloro-L-Ala; 3-Cyano-L-Ala; Gly; KCl (inhibition above 100 mM); L-Ser; NaCl (inhibition above 100 mM); UDP-N-acetylmuramoyl-L-Ala
KM: 0.058 mM for UDP-N-acetylmuramate; 0.087 mM for L-Ala; 0.092 mM for ATP; 0.173 mM for beta-chloro-L-Ala; 1.99 mM for L-Ser; 7.89 mM for Gly
kcat: 6.85 s-1 for L-Ala; 11.1 s-1 for beta-chloro-L-Ala; 11.4 s-1 for L-Ser; 11.7 s-1 for Gly
pH optimum: 9
pH range: 7.5-10 (7.5: about 70% of maximal activity, 10.0: about 95% of maximal activity)
Cloning: murC gene is amplified by PCR and cloned with the expression vector pTrc99A

Emanuele, J.J.; Jin, H.; Jacobson, B.L.; Chang, C.Y.; Einspahr, H.M.; Villafranca, J.J. Kinetic and crystallographic studies of Escherichia coli UDP-N-acetylmuramate:L-alanine ligase (1996), Protein Sci., 5, 2566-2574.
Organisms: Escherichia coli
Natural substrates and products: ATP + UDP-N-acetylmuramate + L-Ala -> ? (adds the first amino acid to the sugar moiety of the peptidoglycan precursor, catalyzing one essential step in cell wall biosynthesis)
Substrates and products: ATP + UDP-N-acetyl-alpha-D-muramate + L-alanine -> ADP + phosphate + UDP-N-acetyl-alpha-D-muramoyl-L-alanine; ATP + UDP-N-acetylmuramate + 2-amino-benzylpropionate -> ADP + phosphate + UDP-N-acetylmuramoyl-2-amino-benzylpropionate; ATP + UDP-N-acetylmuramate + 2-amino-ethylpropionate -> ADP + phosphate + UDP-N-acetylmuramoyl-2-amino-ethylpropionate; ATP + UDP-N-acetylmuramate + 2-amino-methylpropionate -> ADP + phosphate + UDP-N-acetylmuramoyl-2-amino-methylpropionate; ATP + UDP-N-acetylmuramate + 2-amino-N-butyric acid -> ADP + phosphate + UDP-N-acetylmuramoyl-2-amino-N-butyric acid; ATP + UDP-N-acetylmuramate + 2-amino-N-hydroxymethyl propionamide -> ADP + phosphate + UDP-N-acetylmuramoyl-2-amino-N-hydroxymethylpropionamide; ATP + UDP-N-acetylmuramate + 2-amino-propionamide -> ADP + phosphate + UDP-N-acetylmuramoyl-2-aminopropionamide; ATP + UDP-N-acetylmuramate + 2-amino-tert-butylpropionate -> ADP + phosphate + UDP-N-acetylmuramoyl-2-amino-tert-butylpropionate; ATP + UDP-N-acetylmuramate + benzyl L-alaninate -> ADP + phosphate + benzyl UDP-N-acetylmuramoyl-L-alanine; ATP + UDP-N-acetylmuramate + beta-Ala -> ADP + phosphate + UDP-N-acetylmuramoyl-beta-Ala; ATP + UDP-N-acetylmuramate + beta-chloro-L-Ala -> ADP + phosphate + UDP-N-acetylmuramoyl-beta-chloro-L-Ala; ATP + UDP-N-acetylmuramate + beta-cyano-L-Ala -> ADP + phosphate + UDP-N-acetylmuramoyl-beta-cyano-L-Ala; ATP + UDP-N-acetylmuramate + DL-propargylglycine -> ADP + phosphate + UDP-N-acetylmuramoyl-DL-propargylglycine; ATP + UDP-N-acetylmuramate + DL-Ser -> ADP + phosphate + UDP-N-acetylmuramoyl-DL-Ser; ATP + UDP-N-acetylmuramate + ethyl L-alaninate -> ADP + phosphate + ethyl UDP-N-acetylmuramoyl-L-alaninate; ATP + UDP-N-acetylmuramate + Gly -> ADP + phosphate + UDP-N-acetylmuramoyl-Gly; ATP + UDP-N-acetylmuramate + L-Ala -> ADP + phosphate + UDP-N-acetylmuramoyl-L-Ala; ATP + UDP-N-acetylmuramate + L-Cys -> ADP + phosphate + UDP-N-acetylmuramoyl-L-Cys; ATP + UDP-N-acetylmuramate + L-Ile -> ADP + phosphate + UDP-N-acetylmuramoyl-L-Ile; ATP + UDP-N-acetylmuramate + L-serine -> ADP + phosphate + UDP-N-acetylmuramoyl-L-serine; ATP + UDP-N-acetylmuramate + L-Thr -> ADP + phosphate + UDP-N-acetylmuramoyl-L-Thr; ATP + UDP-N-acetylmuramate + L-Val -> ADP + phosphate + UDP-N-acetylmuramoyl-L-Val; ATP + UDP-N-acetylmuramate + L-vinylglycine -> ADP + phosphate + UDP-N-acetylmuramoyl-L-vinylglycine; ATP + UDP-N-acetylmuramate + methyl L-alaninate -> ADP + phosphate + methyl UDP-N-acetylmuramoyl-L-alaninate; ATP + UDP-N-acetylmuramate + N-(2-aminopropionyl)piperidine -> ADP + phosphate + UDP-N-acetylmuramoyl-N-(2-aminopropionyl)piperidine; the enzyme hydrolyzes ATP in absence of L-Ala. This L-Ala independent activity is dependent upon the concentration of both ATP and UDP-N-acetylmuramate
Metals and ions: Co2+ (support activity); Mg2+ (support activity); Mn2+ (supports activity)
KM: 0.044 mM for UDP-N-acetylmuramate; 0.046 mM for beta-Ala; 0.048 mM for L-Ala; 0.13 mM for ATP; 0.14 mM for ATP (beta-chloro-L-Ala); 0.19 mM for beta-cyano-L-Ala; 0.2 mM for L-Ala (2-amino-tert-butylpropionate); 0.22 mM for UDP-N-acetyl-alpha-D-muramate; 0.36 mM for benzyl L-alaninate; 0.44 mM for L-Vinylglycine; 0.5 mM for methyl L-alaninate; 0.59 mM for ethyl L-alaninate; 1.1 mM for DL-propargylglycine; 1.2 mM for L-Ser; 3.8 mM for L-Cys; 4.3 mM for 2-amino-n-butyric acid; 7.9 mM for 2-aminopropionamide; 10 mM for Gly; 16 mM for 2-amino-N-hydroxymethyl propionamide; 25 mM for L-Thr; 40 mM for L-Ile; 62 mM for N-(2-aminopropionyl)piperidine; 70 mM for L-Val
kcat: 2.5 s-1 for beta-Alanine; 5.17 s-1 for L-Ile; 6.17 s-1 for N-(2-aminopropionyl)piperidine; 11.7 s-1 for 2-amino-N-hydroxymethylpropionamide; 13.5 s-1 for 2-amino-benzylpropionate; 15.2 s-1 for 2-amino-ethylpropionate; 15.3 s-1 for L-Vinylglycine; 16.3 s-1 for L-Ala; 18.3 s-1 for 2-amino-propionamide; 20 s-1 for L-Cys; 20 s-1 for DL-propargylglycine; 20 s-1 for beta-chloro-Ala; 21.7 s-1 for Gly; 21.7 s-1 for L-Val; 21.7 s-1 for 2-amino-tert-butylpropionate; 23.3 s-1 for L-Thr; 25 s-1 for L-Ser; 25 s-1 for 2-amino-n-butyric acid; 26.7 s-1 for beta-cyano-L-Ala; 28.3 s-1 for 2-amino-methylpropionate

Emanuele, J.J.; Jin, H.; Yanchunas, J.; Villafranca, J.J. Evaluation of the kinetic mechanism of Escherichia coli uridine diphosphate-N-acetylmuramate:L-alanine ligase (1997), Biochemistry, 36, 7264-7271.
Organisms: Escherichia coli
Reaction and mechanism: ATP + UDP-N-acetyl-alpha-D-muramate + L-alanine = ADP + phosphate + UDP-N-acetyl-alpha-D-muramoyl-L-alanine (ordered sequential mechanism, with ATP binding first, N-acetylmuramate second, L-Ala third, and ADP being the last product released)
Substrates and products: ATP + UDP-N-acetylmuramate + L-Ala -> ADP + phosphate + UDP-N-acetylmuramoyl-L-Ala

Bouhss, A.; Mengin-Lecreulx, D.; Blanot, D.; van Heijenoort, J.; Parquet, C. Invariant amino acids in the Mur peptide synthetases of bacterial peptidoglycan synthesis and their modification by site-directed mutagenesis in the UDP-MurNAc;L-alanine ligase from Escherichia coli (1997), Biochemistry, 36, 11556-11563.
Organisms: Escherichia coli
Reaction and mechanism: ATP + UDP-N-acetyl-alpha-D-muramate + L-alanine = ADP + phosphate + UDP-N-acetyl-alpha-D-muramoyl-L-alanine (the binding order of the substrates can be ATP, UDP-N-acetylmuramate, and Ala)
Substrates and products: ATP + UDP-N-acetylmuramate + L-Ala -> ADP + phosphate + UDP-N-acetylmuramoyl-L-Ala
KM: Km-value of wild-type and mutant enzymes
Variants: H199A (mutant enzymes K130A, H199A, N293A, N296A, and R327A lead to important variations of the Km value for one or more substrates); K130A (mutant enzymes K130A, H199A, N293A, N296A, and R327A lead to important variations of the Km value for one or more substrates); N293A (mutant enzymes K130A, H199A, N293A, N296A, and R327A lead to important variations of the Km value for one or more substrates); N296A (mutant enzymes K130A, H199A, N293A, N296A, and R327A lead to important variations of the Km value for one or more substrates); R327A (mutant enzymes K130A, H199A, N293A, N296A, and R327A lead to important variations of the Km value for one or more substrates)

Deva, T.; Pryor, K.D.; Leiting, B.; Baker, E.N.; Smith, C.A. Purification, crystallization and preliminary x-ray analysis of Escherichia coli UDP-N-acetylmuramoyl:L-alanine ligase (MurC) (2003), Acta Crystallogr. Sect. D, D59, 1510-1513.
Organisms: Escherichia coli
Subunits: dimer (2 * 54000 by crystallographic analysis)
Molecular weight: 54000 Da (2 * 54000 by crystallographic analysis); 100000 Da (dynamic light-scattering analysis)
Crystal structure: crystals obtained in both native and selenemethionine forms

Reck, F.; Marmor, S.; Fisher, S.; Wuonola, M.A. Inhibitors of the bacterial cell wall biosynthesis enzyme MurC (2001), Bioorg. Med. Chem. Lett., 11, 1451-1454.
Organisms: Escherichia coli
Inhibitors (-): synthesis and evaluation of a series of transition-state analog inhibitors

Nosal, F.; Masson, A.; Legrand, R.; Blanot, D.; Schoot, B.; van Heijenoort, J.; Parquet, C. Site-directed mutagenesis and chemical modification of the two cysteine residues of the UDP-N-acetylmuramoyl:L-alanine ligase of Escherichia coli (1998), FEBS Lett., 426, 309-313.
Organisms: Escherichia coli
KM: 0.01 mM for UDP-N-acetylmuramate (wild-type enzyme); 0.04 mM for L-alanine (wild-type enzyme); 0.3 mM for L-alanine (C230A mutant); 0.45 mM for ATP (wild-type enzyme); 1.1 mM for UDP-N-acetylmuramate (C230A mutant); 1.4 mM for ATP (C230A mutant)
Variants: C230A (activity completely lost at 42°C); C426A (Km increased 3fold for ATP and 10fold for UDP-MurNAc and L-alanine, with respect to the wild-type)
Molecular weight: 53640 Da (mass spectrometry); 53750 Da (trifluoroacetic adduct by mass spectrometry); 53880 Da (trifluoroacetic adduct by mass spectrometry); 53990 Da (trifluoroacetic adduct by mass spectrometry)
Thermal stability: 37 °C (28% loss of activity with previous remove of dithiothreitol)
Cloning: expressed in Escherichia coli JM83 and PC2453

Bouhss, A.; Dementin, S.; van Heijenoort, J.; Parquet, C.; Blanot, D. Formation of adenosine 5'-tetraphosphate from the acyl phosphate intermediate: a difference between the MurC and MurD synthetases of Escherichia coli (1999), FEBS Lett., 453, 15-19.
Organisms: Escherichia coli, Escherichia coli JM83(pAM1005)

El Zoeiby, A.; Sanschagrin, F.; Lamoureux, J.; Darveau, A.; Levesque, R.C. Cloning, over-expression and purification of Pseudomonas aeruginosa murC encoding uridine diphosphate N-acetylmuramate: L-alanine ligase (2000), FEMS Microbiol. Lett., 183, 281-288.
Organisms: Pseudomonas aeruginosa
Cloning: expressed in Escherichia coli strain BL21

Mahapatra, S.; Crick, D.C.; Brennan, P.J. Comparison of the UDP-N-acetylmuramate:L-alanine ligase enzymes from Mycobacterium tuberculosis and Mycobacterium leprae (2000), J. Bacteriol., 182, 6827-6830.
Organisms: Mycobacterium leprae, Mycobacterium tuberculosis, Mycobacterium tuberculosis H37Rv
Substrates and products: ATP + UDP-N-acetylmuramate + glycine <=> ADP + phosphate + UDP-N-acetylmuramoyl-glycine [Mycobacterium leprae, Mycobacterium tuberculosis, Mycobacterium tuberculosis H37Rv]; ATP + UDP-N-acetylmuramate + L-alanine <=> ADP + phosphate + UDP-N-acetylmuramoyl-L-alanine [Mycobacterium leprae, Mycobacterium tuberculosis, Mycobacterium tuberculosis H37Rv]
KM: 0.01 mM for L-alanine (pH 8.6) [Mycobacterium leprae]; 0.014 mM for L-alanine (pH 8.6) [Mycobacterium tuberculosis]; 0.0258 mM for glycine (pH 8.6) [Mycobacterium leprae]; 0.038 mM for glycine (pH 8.6) [Mycobacterium tuberculosis]
Cloning: expressed in Escherichia coli BL21(DE3) [Mycobacterium leprae, Mycobacterium tuberculosis]

Mol, C.D.; Brooun, A.; Dougan, D.R.; Hilgers, M.T.; Tari, L.W.; Wijnands, R.A.; Knuth, M.W.; McRee, D.E.; Swanson, R.V. Crystal structures of active fully assembled substrate- and product-bound complexes of UDP-N-acetylmuramic acid:L-alanine ligase (MurC) from Haemophilus influenzae (2003), J. Bacteriol., 185, 4152-4162.
Organisms: Haemophilus influenzae
Crystal structure: crystal structure of active fully assembled substrate- and product-bound complexes. Selenomethionine-substituted enzyme preparations used for structure determination. Crystals obtained by drop vapor diffusion experiments
Cloning: expressed in Escherichia coli
Purification: purified with ProBond nickel-chelating resin

Hesse, L.; Bostock, J.; Dementin, S.; Blanot, D.; Mengin-Lecreulx, D.; Chopra, I. Functional and biochemical analysis of Chlamydia trachomatis MurC, an enzyme displaying UDP-N-acetylmuramate:amino acid ligase activity (2003), J. Bacteriol., 185, 6507-6512.
Organisms: Chlamydia trachomatis, Chlamydia trachomatis L2
Substrates and products: ATP + UDP-N-acetylmuramate + glycine <=> ADP + phosphate + UDP-N-acetylmuramoyl-glycine [Chlamydia trachomatis, Chlamydia trachomatis L2]; ATP + UDP-N-acetylmuramate + L-alanine <=> ADP + phosphate + UDP-N-acetylmuramoyl-L-alanine [Chlamydia trachomatis, Chlamydia trachomatis L2]; ATP + UDP-N-acetylmuramate + L-serine <=> ADP + phosphate + UDP-N-acetylmuramoyl-L-serine [Chlamydia trachomatis, Chlamydia trachomatis L2]
Metals and ions: MgCl2 (dependent with maximal enzymatic activity at 20mM MgCl2) [Chlamydia trachomatis]
Activators (+): ammonium sulfate (20% stimulation at concentrations above 25mM) [Chlamydia trachomatis]
KM: 0.124 mM for L-alanine (37°C, pH 8.6) [Chlamydia trachomatis]; 0.242 mM for L-serine (37°C, pH 8.6) [Chlamydia trachomatis]; 1.17 mM for glycine (37°C, pH 8.6) [Chlamydia trachomatis]
Specific activity: 0.074 µmol/min/mg (37°C, pH 8.6) [Chlamydia trachomatis]
Molecular weight: 57760 Da (calculated for the His- and S-tagged enzyme) [Chlamydia trachomatis]; 57760 Da (mass spectrometry of the recombinant enzyme) [Chlamydia trachomatis]; 65000 Da (gel filtration of the recombinant enzyme) [Chlamydia trachomatis]
pH optimum: 8-9 [Chlamydia trachomatis]
Cloning: functionally expressed in Escherichia coli H1119, temperature-sensitive, using the pET30a vector [Chlamydia trachomatis]
Purification: method that includes chromatography using a Ni-nitrilotriacetic acid Superflow agarose-filled column and gel filtration [Chlamydia trachomatis]

Bouhss, A.; Dementin, S.; Van Heijenoort, J.; Parquet, C.; Blanot, D. MurC and MurD synthetases of peptidoglycan biosynthesis: borohydride trapping of acyl-phosphate intermediates (2002), Methods Enzymol., 354, 189-196.
Organisms: Escherichia coli, Escherichia coli JM83(pAM1005)

Ehmann, D.E.; Demeritt, J.E.; Hull, K.G.; Fisher, S.L. Biochemical characterization of an inhibitor of Escherichia coli UDP-N-acetylmuramyl-L-alanine ligase (2004), BIOCHIM. BIOPHYS. ACTA, 1698, 167-174.
Organisms: Escherichia coli
Natural substrates and products: ATP + UDP-N-acetylmuramate + L-alanine -> ADP + phosphate + UDP-N-acetylmuramoyl-L-alanine
Inhibitors (-): 5-methyl-N-([4-(5-phenyl-1-benzofuran-2-yl)phenyl]sulfonyl)thiophene-2-carboxamide (IC50 2.3 microM)
Ki: 0.0045 mM for 5-methyl-N-([4-(5-phenyl-1-benzofuran-2-yl)phenyl]sulfonyl)thiophene-2-carboxamide (against ATP); 0.0063 mM for 5-methyl-N-([4-(5-phenyl-1-benzofuran-2-yl)phenyl]sulfonyl)thiophene-2-carboxamide (against UDP-N-acetylmuramate)
IC50: 0.0023 mM for 5-methyl-N-([4-(5-phenyl-1-benzofuran-2-yl)phenyl]sulfonyl)thiophene-2-carboxamide (Compound A, IC50 2.3 microM)
Localisation: cytoplasm

Enzyme: EC 6.3.2.8: UDP-N-acetylmuramate-L-alanine ligase.
Class: Ligases > Forming carbon-nitrogen bonds > Acid—amino-acid ligases (peptide synthases)
Synonyms: Alanine-adding enzyme, L-Ala ligase, L-Alanine adding enzyme, Mur ligase, MurC, MurC ligase, MurC synthetase, Synthetase, uridine diphospho-N-acetylmuramoylalanine, UDP-acetylmuramoyl-L-alanine synthetase, UDP-MurNAc:L-Ala ligase, UDP-MurNAc:L-alanine ligase, UDP-N-acetylmuramate-alanine ligase, UDP-N-acetylmuramoyl-L-alanine synthetase, UDP-N-acetylmuramoyl:L-alanine ligase, UDP-N-acetylmuramoylalanine synthetase, UDP-N-acetylmuramyl:L-alanine ligase, UNAM:Ala ligase, Uridine 5-diphosphate-N-acetylmuramyl-L-alanine synthetase, Uridine diphosphate N-acetylmuramate:L-alanine ligase, Uridine diphospho-N-acetylmuramoylalanine synthetase, Uridine-diphosphate-N-acetylmuramate:L-alanine ligase
BRENDA pathways: peptidoglycan biosynthesis
KEGG pathways: Peptidoglycan biosynthesis
MetaCyc pathways: UDP-N-acetylmuramoyl-pentapeptide biosynthesis I (meso-diaminopimelate containing); UDP-N-acetylmuramoyl-pentapeptide biosynthesis II (lysine-containing); UDP-N-acetylmuramoyl-pentapeptide biosynthesis III (meso-diaminopimelate containing)
Linnett 1974, Protein: 9602 [Lysinibacillus sphaericus, Lysinibacillus sphaericus 9602]
Good 1972, Protein: temperature-sensitive mutants with defective cell wall biosynthesis
Mengin-Lecreulx 1982, Protein: K12
Falk 1996, Protein: maltose binding-protein-UDP-N-acetylmuramyl:L-alanine ligase fusion protein is overproduced in Escherichia coli/pMal::murC
Liger 1991, Protein: K12HfrH [Escherichia coli, Escherichia coli K12HfrH]
Liger 1996, Protein: JM83(pAM1005), overproduced in a strain harboring a recombinant plasmid pAM1005 with murC gen under the control of the inducible promoter trc
Liger 1995, Protein: overproduced in strains harbouring the recombinant plasmids bearing the mur gene under the control of the lac promoter
Gubler 1996, Protein: murC gene is amplified by PCR and cloned in the expression vector pTrc99A
Bouhss 1997, Protein: wild-type and mutant enzymes
Deva 2003, Protein: murF (P11880) (native enzyme)
El Zoeiby 2000, Protein: CPAO1
Mol 2003, Protein: murC (P45066)
Ehmann 2004, Names used: MurC